MNXR168853: reaction in the MetaNetX namespace

Reaction: tetradecanoyl-CoA (MNXM1104283) + propanoyl-CoA (MNXM1364266) = 3-oxo-2-methylhexadecanoyl-CoA (MNXM146935) + CoA (MNXM727276)
Mass and charge balanced.

The same reaction in each source database:
- Rhea 46344: propanoyl-CoA + tetradecanoyl-CoA = 3-oxo-2-methylhexadecanoyl-CoA + CoA
